# 1D-chiro-inositol:NAD+ oxidoreductase
KEGG reaction R09951

Equation:
1D-chiro-Inositol + NAD+ <=> 1-Keto-D-chiro-inositol + NADH + H+

Compounds:
- NAD+ (C00003, C21H28N7O14P2)
- NADH (C00004, C21H29N7O14P2)
- H+ (C00080, H)
- 1D-chiro-Inositol (C19891, C6H12O6)
- 1-Keto-D-chiro-inositol (C20251, C6H10O6)

Substrate-product pairs:
- NAD+ / NADH (RC00001)
- 1D-chiro-Inositol / 1-Keto-D-chiro-inositol (RC00182)

Pathways:
- Inositol phosphate metabolism (map00562)
- Metabolic pathways (map01100)
- Microbial metabolism in diverse environments (map01120)

Enzymes:
- D-chiro-inositol 1-dehydrogenase (EC 1.1.1.369)

Orthologs:
- myo-inositol 2-dehydrogenase / D-chiro-inositol 1-dehydrogenase (iolG, K00010)

Cross-references:
- RHEA: 25835
